Organism: Homo sapiens

Steps in order:

Reaction 1: CTSG cleaves CASP1(1-404)
CASP1(1-404) -> CASP1(317-404) + CASP1(1-119) + CASP1(120-297) + CASP1(298-316)
Takes place in: cytosol
Enzyme or catalyst: CTSG, peptidase activity (EC 3.4)
Caspase 1 is expressed as a precursor that is cleaved to generate the p10 and p20 subunits that subsequently form the active tetramer.
References, PMID: 8044845
Follows, from another pathway: PYCARD recruits procaspase-1 via CARD; IPAF binds procaspase-1; dsDNA:AIM2:ASC cluster binds procaspase-1
Leads to: step 2

Reaction 2: Formation of caspase-1 p10/p20 dimer
CASP1(317-404) + CASP1(120-297) -> Caspase-1 p10/p20 dimer
Takes place in: cytosol
The p10 and p20 subunits first dimerize, then two dimers associate to give the active tetramer.
Where:
  Caspase-1 p10/p20 dimer = complex of CASP1(317-404), CASP1(120-297)
References, PMID: 8044845
Leads to: step 3

Reaction 3: Caspase-1 active tetramer formation
2 Caspase-1 p10/p20 dimer -> Caspase-1 tetramer
Takes place in: cytosol
Two p10/p20 dimers associate to form the active tetramer
Where:
  Caspase-1 tetramer = complex of 2 Caspase-1 p10/p20 dimer
References, PMID: 8044845
Leads to: step 4
Leads on, in another pathway, to: CASP1 cleaves GSDMD

Reaction 4: Interleukin-1 family precursors are cleaved by caspase-1
Interleukin-1 family propeptides -> Interleukin-1 family + Interleukin-1 family N-terminal propeptides
Takes place in: cytosol
Enzyme or catalyst: Caspase-1 tetramer, cysteine-type endopeptidase activity (EC 3.4.22.-)
Positive regulators: NFkB Complex [nucleoplasm]
Pro-interleukin-1 beta (pro-IL1B) is the primary substrate of caspase-1. IL1B production and processing is stimulated when pathogen-associated molecular patterns (PAMPs) such as bacterial LPS are detected by cells of the innate immune system, and in response to pro-inflammatory cytokines such as TNF. Detection of PAMPs by Toll receptors leads to rapid IL1 transcription/translation and subsequent processing by caspase-1 in macrophages and monocytes. Processing is triggered by the activation of members of the NLR family and their associated inflammasome complexes. IL1B lacks a signal peptide to direct it to the Golgi for subsequent secretion, so the mode of secretion is uncertain. Once secreted, IL1B binds membrane-bound IL1 receptors, followed by recruitment of the IL1 receptor accessory protein to form a high affinity receptor complex. Ligand induced receptor activation induces the intracellular association of a number of cytosolic adapter proteins triggering intracellular signal transduction. This series of steps facilitates the induction of nuclear factor-kappa B (NFkB) and mitogen-activated protein kinase (MAPK) activity, leading to downstream transcription of additional inflammatory cytokines, including IL1B itself. A calpain-like potease has been reported to be important for the processing of pro- IL1A, but much less is known about how IL1A is released from cells and what specific roles it plays in biology.
In the absence of TLR agonist 'priming', inflammasome dependent caspase-1 activation is observed but IL-1 beta secretion is minimal because pro-IL1 beta is not expressed in most cells until stimulated by proinflammatory signals such as TNF or LPS that activate NFkappaB. NFkappaB induces expression of pro-IL1beta but also expression of NLRP3 which may be a limiting component of the NLRP3 inflammasome complex.
Where:
  Interleukin-1 family propeptides = any of pro-IL1B, IL18(1-193), IL1A(1-271)
  Interleukin-1 family = any of IL1B(117-269), IL18(37-193), 2xMyri-IL1A
  2xMyri-IL1A: with N6-myristoyl-L-lysine at 82, N6-myristoyl-L-lysine at 83
  Interleukin-1 family N-terminal propeptides = any of IL1B(1-116), IL18(1-36), IL1A(1-112)
  NFkB Complex = complex of RELA, NFKB1, NFKB2
  NFKB1, NFKB2 = any of NFkB1 p50, NFkB2 p52
References, PMID: 1574116, 19570822, 9121587, 12752666, 8999548
Leads to: step 5

Reaction 5: Interleukin-1 family are secreted
Interleukin-1 family [cytosol] -> Interleukin-1 family [extracellular region]
Positive regulators: GSDMD pore complex [plasma membrane]
Interleukin-1β (IL-1β) lacks signal sequences for compartmentation within the Golgi and classical secretory vesicles, so release of the mature form to extracellular compartments requires nonclassical mechanisms of secretion which are poorly understood (Eder C 2009; Piccioli P & Rubartelli A 2013). Several secretory pathways were proposed involving secretory lysosomes, exosomes, microvesicles, and autophagic vesicles, possibly through a mechanism similar to chaperone-mediated autophagy (CMA) (Andrei C et al. 2004; Ward JR et al. 2010; MacKenzie A et al. 2001; Gudipaty L et al. 2003; Qu Y et al. 2007; Iula L et al. 2018: reviewed by Eder C 2009; Piccioli P & Rubartelli A 2013; Claude-Taupin A et al. 2018). Further, the route of IL-1β secretion was found to be dependent on the type and strength of the inflammatory stimuli (Semino C et al. 2018; Sitia R & Rubartelli A 2018). Thus, in primary human monocytes small trauma or low pathogen load (LPS) activated a pathway involving secretory lysosomes that allows slow release of IL-1β, followed by apoptotic cell death that switches off the inflammatory response (Semino C et al. 2018). Differently, a stronger stimulus (LRZ) resulted in gasdermin D (GSDMD) cleavage with generation of the N-terminal domain that assembles in N-rings with formation of pores through which IL-1β can be externalized: this pathway of secretion is followed by pyroptosis, with membrane ruptures through which DAMPs can leave cells, further amplifying the inflammatory response (Semino C et al. 2018). Caspase-8 and FADD are required for NLRP3 inflammasome activation and IL-1β release (Gurung P et al. 2014, 2016).
Where:
  GSDMD pore complex = complex of 3 GSDMD oligomer:PIPs
  GSDMD oligomer:PIPs = complex of 3 GSDMD(1-275), PIPs
  PIPs = any of PIP3, PIP2, PI4P
  PIP3 = 1-phosphatidyl-1D-myo-inositol 3,4,5-trisphosphate(7-)
  PIP2 = 1-phosphatidyl-1D-myo-inositol 4,5-bisphosphate(5-)
  PI4P = 1-phosphatidyl-1D-myo-inositol 4-phosphate
References, PMID: 27071119, 20495003, 15192144, 29571971, 12660148, 30352992, 11728343, 24453255, 17641058, 24201029, 19250700
Follows, from another pathway: CASP4 cleaves IL18 at D36; CASP4 cleaves IL1B at D116; CASP5 cleaves IL18 at D36
Leads on, in another pathway, to: IL1B,Myr82K-Myr83K-IL1A:IL1R1; Interleukin-1 receptor type 2 binds Interleukin 1

Members (9): CASP1, CTSG, GSDMD, IL18, IL1A, IL1B, NFKB1, NFKB2, RELA

Name of the pathway: Interleukin-1 processing
Reactome R-HSA-448706

Part of: Interleukin-1 family signaling

The IL-1 family of cytokines that interact with the Type 1 IL-1R include IL-1α (IL1A), IL-1β (IL1B) and the IL-1 receptor antagonist protein (IL1RAP). IL1RAP is synthesized with a signal peptide and secreted as a mature protein via the classical secretory pathway. IL1A and IL1B are synthesised as cytoplasmic precursors (pro-IL1A and pro-IL1B) in activated cells. They have no signal sequence, precluding secretion via the classical ER-Golgi route (Rubartelli et al. 1990). Processing of pro-IL1B to the active form requires caspase-1 (Thornberry et al. 1992), which is itself activated by a molecular scaffold termed the inflammasome (Martinon et al. 2002). Processing and release of IL1B are thought to be closely linked, because mature IL1B is only seen inside inflammatory cells just prior to release (Brough et al. 2003). It has been reported that in monocytes a fraction of cellular IL1B is released by the regulated secretion of late endosomes and early lysosomes, and that this may represent a cellular compartment where caspase-1 processing of pro-IL1B takes place (Andrei et al. 1999). Shedding of microvesicles from the plasma membrane has also been proposed as a mechanism of secretion (MacKenzie et al. 2001). These proposals superceded previous models in which non-specific release due to cell lysis and passage through a plasma membrane pore were considered. However, there is evidence in the literature that supports all of these mechanisms and there is still controversy over how IL1B exits from cells (Brough & Rothwell 2007). A calpain-like potease has been reported to be important for the processing of pro-IL1A, but much less is known about how IL1A is released from cells and what specific roles it plays in biology.
References, PMID: 10233156, 1574116, 17284521, 15530394, 11728343, 2328723, 12626557